Sipa1: innate immunity interactions
Curated in InnateDB. Organism: Mus musculus.

Sipa1 interacts with Stat3 (physical association; Sipa1 dna). chromatin immunoprecipitation assays, fibroblast, embryonic fibroblast cell line, PMID 19282476